Pathway figure: NOTCH3 pathway in PASMCs and therapeutic targeting of the NOTCH3 pathway
Paper: Advances in Novel Therapeutic Strategies for Pulmonary Arterial Hypertension. Yalei Wang, et al. Can Respir J. 2026;2026(NA). PMC13060647, F2
Possible Homo sapiens genes, matched automatically to the figure's text: MTOR, JAG1, NOTCH3, S1PR2, HES5, DLL4

Caption: NOTCH3 pathway in PASMCs and therapeutic targeting of the NOTCH3 pathway. In PASMCs, Jag‐1 binds to the NOTCH3 receptor, triggering γ‐secretase to cleave NOTCH3 and release the intracellular domain NICD3. NICD3 then enters the nucleus and activates the gene HES‐5, which promotes PASMC proliferation. In contrast, DLL‐4 inhibits this process. Several strategies have been developed to inhibit NOTCH3 signaling: sJag‐1 blocks Jag‐1 binding; anti‐NOTCH3 Ab 28042 prevents Jag‐1 interaction; and γ‐secretase inhibitors (GSIs) stop NOTCH3 cleavage. In addition, other pathways such as S1P/S1PR2 and mTOR can be targeted using JTE‐013, verteporfin, or rapamycin to indirectly suppress NOTCH3 signaling. DLL‐4: Delta‐like ligand 4; sJag‐1: soluble Jag‐1
